SynGO synapse annotation of RAB3B
Organism: Homo sapiens
Type: Gene Ontology causal activity model
Rationale: Administration of extracellular L-DOPA in a L-DOPA challenge model causes dramatic increase in DOPAC levels in GFP alone but not GFP-Rab3B expressing striatum as measured by microdialysis. Furthermore, overexpression of Rab3B increases both the number and size of synaptic vesicles in the synaptic terminals of these neurons. 8/2/2018 Pim - Based on the known lipid anchor of the protein, the "anchored component of ... membrane" term was chosen.. Experimental description: Materials and methods: "Female Sprague-Dawley rats weighing 200-250 g (Charles River Laboratories) were used in all animal experiments." 8/2/2018 PIm - Overexpressed RAB3B is of unknown species. Authors contacted for species information (dd 8/2/2018, [e-mail address]). Answer: "Dear Prof Nierop, Thank you for spearheading the SynGo project. I did answer the same email not so long ago but I'm wondering my email somehow did not reach you for some reason. The RAB3B gene we used for the study was human (Homo Sapiens) origin. Let me know if you need any other information. Thank you. Chee Yeun"
Gene products: RAB3B

Annotated activities:
1. activity of RAB3B [electron microscopy, over expression analysis: PMID 20007772]
   occurs in: synaptic vesicle membrane (part of dopaminergic synapse (part of striatum)) [PMID 20007772]